CK1
Arabidopsis thaliana, iPTMnet

Note: the organism is that of the substrates

Substrates (phosphorylation sites) (1):
- CRY2 (cryptochrome 2): S587 (UniProt); T603 (UniProt); PMID 23897926
